MNXR113975: S-adenosyl-L-methionine:[ribosomal protein S12]-3-thioaspartate S-methyltransferase

Reaction: S-adenosyl-L-homocysteine (MNXM1102167) + [Ribosomal protein uS12]-3-methylthioaspartate (MNXM147896) + H(+) (MNXM1) = S-adenosyl-L-methionine (MNXM1363767) + [Ribosomal protein uS12]-3-thioaspartate (MNXM147897)
Mass and charge balanced.
Compounds:
- S-adenosyl-L-homocysteine (MNXM1102167; chebi:57856), C14H20N6O5S, charge 0, SMILES NC1=NC=NC2=C1N=CN2[C@@H]1O[C@H](CSCC[C@H]([NH3+])C(=O)[O-])[C@@H](O)[C@H]1O
- [Ribosomal protein uS12]-3-methylthioaspartate (MNXM147896; keggC:C20758), C6H8N2O4S*2, charge 0, SMILES [*]NC(=O)[C@@H](NC([*])=O)C(SC)C(=O)O
- H(+) (MNXM1; mnx:PROTON), H, charge 1, SMILES [H+]
- S-adenosyl-L-methionine (MNXM1363767; chebi:59789), C15H23N6O5S, charge 1, SMILES C[S+](CC[C@H]([NH3+])C(=O)[O-])C[C@H]1O[C@@H](N2C=NC3=C2N=CN=C3N)[C@H](O)[C@@H]1O
- [Ribosomal protein uS12]-3-thioaspartate (MNXM147897; keggC:C20757), C5H6N2O4S*2, charge 0, SMILES [*]NC(=O)[C@@H](NC([*])=O)C(S)C(=O)O

The same reaction in each source database:
- ModelSEED rxn40400 (S-adenosyl-L-methionine:[ribosomal protein S12]-3-thioaspartate S-methyltransferase): S-Adenosyl-L-methionine + [Ribosomal protein S12]-3-thioaspartate = S-Adenosyl-homocysteine + H+ + [Ribosomal protein S12]-3-methylthioaspartate
